Pathway figure: Necroptosis and Neuroinflammation in Retinal Degeneration
Paper: Necroptosis and Neuroinflammation in Retinal Degeneration. Yan Tao, et al. Front Neurosci. 2022;16:911430. PMC9277228, F2
Candidate Homo sapiens genes, from OCR of the figure and alias matching: TRADD, TRAF2, SHARPIN, TBK1, FADD, RIPK1, RIPK3, MLKL, MYD88
Candidate Mus musculus genes, from OCR of the figure and alias matching: Tradd, Traf2, Sharpin, Tbk1, Fadd, Ripk1, Ripk3, Mlkl, Myd88

Caption: RIPK signaling. TNFR1 recruits RIPK1, TRADD, TRAF2, and cIAP1/2. cIAP1/2 initiates the ubiquitination process on complex I. The K63 Ub chain of RIPK1 links molecules in the large TNF complex I. The TAK1 complex phosphorylates IKKβ to induce NF-κB activation. When NF-κB, the complex of cIAP1/2, or LUBAC, TAK1, or TBK1 is inhibited, membrane-bound complex I is dissociated and complex II is formed. If NF-κB is inhibited, TRADD, FADD and caspase-8 form complex IIa, inducing RIPK1-independent apoptosis. When inhibition of cIAP1/2, TAK1, TBK1, or LUBAC occurs, RIPK1, FADD, caspase-8, and c-FLIPL form complex IIb, inducing RIPK1-dependent apoptosis. Procaspase-8/cFLIPL heterodimers prevent necroptosis. Upon caspase-8 inhibition, complex IIb initiates RIPK1- and RIPK3-dependent necroptosis. Activated RIPK1 heterodimerizes with RIPK3 and RIPK3 phosphorylates MLKL, thereby driving the polymerization of RIPK1, RIPK3 and MLKL. This RIPK1-RIPK3-MLKL complex is called a “necrosome.” In macrophages/microglia, LPS or poly(I:C) is recognized by TLR4 and mediates the interaction between TRIF and RIPK3. In the presence of caspase inhibitor, the TRIF/RIPK3 complex induces ROS accumulation, and subsequently triggers necroptosis independent of NF-κB activation. TLR4 also recruits MyD88 and cIAPs to activate the NF-κB pathway, thereby inducing pro-inflammatory cytokines. TNF-α, tumor necrosis factor-α; TNFR1, TNFα receptor 1; RIPK1/3, receptor-interacting protein kinases 1/3; TRADD, TNFR1-associated death domain protein; TRAF2, TNF receptor associated factor 2; cIAP1/2, cellular inhibitor of apoptosis 1/2; HOIL-1, haem-oxidized iron-regulatory protein 2 ubiquitin ligase-1; HOIP, HOIL-1 interacting protein; SHARPIN, SHANK-associated RH domain-interacting protein; NF-κB, nuclear factor-κB; NEMO, cell death-protective nuclear factor-κB essential modulator; IKKα/β, inhibitor of NF-κB kinase α/β; TAB2/3, TAK1-binding protein 2 and 3; FADD, Fas associated via death domain; cFLIPL, the long isoform of cellular FLICE-like inhibitory protein; MLKL, mixed lineage kinase domain-like protein; TIRF, TIR-domain containing adapter-inducing interferon-b; MYD88, myeloid differentiation primary response gene 88; SMs, SMAC mimetics; ROS, reactive oxygen species.
